GOLPH3 (Homo sapiens): relations recorded in PhosphoSitePlus

GOLPH3 has its phosphorylation controlled by PRKDC [PMID 24485452].